PSPH, phosphoserine phosphatase (Homo sapiens)
==============================================

Lipid-related gene in the LIPID MAPS Proteome Database (LMP005420). Gene ID 5723. UniProt P78330.

Synonyms: PSP; PSPHD
Map Location: 7p11.2
EC Number: 3.1.3.3
Summary: The protein encoded by this gene belongs to a subfamily of the phosphotransferases. This encoded enzyme is responsible for the third and last step in L-serine formation. It catalyzes magnesium-dependent hydrolysis of L-phosphoserine and is also involved in an exchange reaction between L-serine and L-phosphoserine. Deficiency of this protein is thought to be linked to Williams syndrome. [provided by RefSeq, Jul 2008]
Catalytic Activity: O-phospho-L(or D)-serine + H(2)O = L(or D)- serine + phosphate. {ECO
Cofactor: Name=Mg(2+); Xref=ChEBI
Disease: Phosphoserine phosphatase deficiency (PSPHD) [MIM
Enzyme Regulation: Inhibited by calcium ions.
Function: Catalyzes the last step in the biosynthesis of serine from carbohydrates. The reaction mechanism proceeds via the formation of a phosphoryl-enzyme intermediates.
Pathway: Amino-acid biosynthesis; L-serine biosynthesis; L-serine from 3-phospho-D-glycerate: step 3/3.
Similarity: Belongs to the SerB family.
Subunit: Homodimer. {ECO
KEGG pathways: Biosynthesis of amino acids; Carbon metabolism; Glycine, serine and threonine metabolism
Reactome pathways: Serine biosynthesis
GO function: calcium ion binding (IDA); magnesium ion binding (IDA); phosphoserine phosphatase activity (IDA); protein homodimerization activity (IPI)
GO process: cellular amino acid biosynthetic process (TAS); cellular nitrogen compound metabolic process (TAS); dephosphorylation (IDA); L-serine biosynthetic process (IBA); L-serine metabolic process (IDA); response to mechanical stimulus (IEA); response to nutrient levels (IEA); response to testosterone (IEA); small molecule metabolic process (TAS)
GO component: cytoplasm (IBA); cytosol (TAS); neuron projection (IEA)
Domains: HAD-like domain; HAD-superfamily hydrolase, subfamily IB, PSPase-like; Phosphoserine phosphatase SerB; Phosphoserine phosphatase, domain 2